Text mining of the figure suggests these Homo sapiens genes: PTEN, GSK3B, MTOR, C2, RHEB, EEF2K, EEF2, EIF4B

Caption: Mammalian target of rapamycin (mTOR) activation pathway. Formation of the mTOR complexes (mTORC1 and C2) is dependent on regulation of the tuberin/hamartin (TSC1/2) complex. This is regulated by numerous kinases, which can inhibit (AKT) or activate the complex (GSK-3β and AMPK). Active TSC1/2, interacting with Rheb-GTP, inhibits mTOR complex formation, and subsequent downstream activities. mTOR activation is often based on nutrient availability.
Paper: An Overview of Stress Response and Hypometabolic Strategies in Caenorhabditis elegans: Conserved and Contrasting Signals with the Mammalian System. Benjamin Lant, et al. Int J Biol Sci. 2010;6(1):9-50. PMC2808051, Figure 6
Pathway figure: Mammalian target of rapamycin (mTOR) activation pathway
